In situ delivery of biobutyrate by probiotic Escherichia coli for cancer therapy
In situ delivery of biobutyrate by probiotic Escherichia coli for cancer therapy. Chung-Jen Chiang, et al. Sci Rep. 2021;11:18172. PMC8438071, F8

Schematic diagram showing the effect of biobutyrate on the mitochondrial apoptosis pathway and the cell cycle regulation. Biobutyrate causes the cell cycle arrest and induces cell apoptosis in HT29 cell.

Possible Homo sapiens genes, matched automatically to the figure's text: BAX, PARP1, REN
